atromentin biosynthesis (MetaCyc pathway)

2 reactions in ModelSEED biochemistry, ordered through shared intermediates.

1. 2-Oxoglutarate + L-Tyrosine <=> L-Glutamate + p-hydroxyphenylpyruvate
  L-tyrosine:2-oxoglutarate aminotransferase, rxn00527; EC 2.6.1.1, 2.6.1.5, 2.6.1.57, 2.6.1.9; dG'0 0.1 +/- 0.0 kcal/mol (openTECR)
2. 2 ATP + 2 p-hydroxyphenylpyruvate => 2 PPi + 2 AMP + H+ + 2,5-Dihydroxy-3,6-bis(4-hydroxyphenyl)-1,4-benzoquinone
  unnamed reaction, rxn45370

Classes: Quinone Secondary Metabolite Biosynthesis; Phenylpropanoid Derivative Biosynthesis; Secondary Metabolite Biosynthesis

Contains: 4-hydroxyphenylpyruvate biosynthesis